Data on one enzyme class from the literature (BRENDA)
Natural substrates and products in Arabidopsis thaliana: geranylgeranyl diphosphate + H2O -> (3E,7E)-dolathalia-3,7,11-triene + diphosphate [Wang 2016]
Substrates and products in Arabidopsis thaliana: reaction presumably proceeds via dephosphorylation of geranylgeranyl diphosphate and the formation of a dolabelanyl carbocation, which is then converted to dolathaliatriene by a Wagner-Meerwein rearrangement and deprotonation or directly to dolabelladienol by quenching with water, reaction of EC 4.2.3.167 [Wang 2016]
KM in Arabidopsis thaliana: 0.0063 mM for geranylgeranyl diphosphate (pH not specified in the publication, temperature not specified in the publication) [Wang 2016]
kcat in Arabidopsis thaliana: 0.83 s-1 for geranylgeranyl diphosphate (pH not specified in the publication, temperature not specified in the publication) [Wang 2016]
kcat/KM in Arabidopsis thaliana: 130 mM-1 s-1 for geranylgeranyl diphosphate (pH not specified in the publication, temperature not specified in the publication) [Wang 2016]
Function in Arabidopsis thaliana: physiological function (the primary TPS20 diterpene products retard the growth of the root rot pathogen Pythium irregulare but only at concentrations exceeding those in planta) [Wang 2016]
Localisation in Arabidopsis thaliana: chloroplast [Wang 2016]
Source tissue in Arabidopsis thaliana: flower (ecotype Cvi) [Wang 2016]; leaf (ecotype Cvi) [Wang 2016]; TPS20 compounds occur in all tissues of ecotype Cvi but are absent in the Col ecotype because of deletion and substitution mutations in the Col TPS20 sequence [Wang 2016]; root (ecotype Cvi) [Wang 2016]

Enzyme: EC 4.2.3.168: dolathalia-3,7,11-triene synthase.
Protein in Arabidopsis thaliana: TPS20 (A0A178U9Y5) (bifunctional dolabella-3,7-dien-18-ol synthase/dolathalia-3,7,11-triene synthase, reactions of EC 4.2.3.167 and EC 4.2.3.168, respectively) [Wang 2016]
Names used in Arabidopsis thaliana: At5g48110 [Wang 2016]; TPS20 [Wang 2016]

References:
[Wang 2016] Wang, Q.; Jia, M.; Huh, J.; Muchlinski, A.; Peters, R.; Tholl, D. Identification of a dolabellane type diterpene synthase and other root-expressed diterpene synthases in Arabidopsis (2016), Front. Plant Sci., 7, 1761 .